IRF6: innate immunity interactions
Curated in InnateDB. Organism: Homo sapiens.

Complex of 4 interactors (physical association). anti tag coimmunoprecipitation, epithelial cell, embryonic kidney cell line, PMID 21903422
Complex of 9 interactors (physical association). anti tag coimmunoprecipitation, epithelial cell, embryonic kidney cell line, PMID 21903422
SERPINB5 interacts with IRF6 (physical association; IRF6 dna). anti bait coimmunoprecipitation, epithelial cell, mammary epithelial cell line, PMID 16049006
TFAP2A interacts with IRF6 (physical association; IRF6 dna). chromatin immunoprecipitation assays, keratinocyte, keratinocyte cell line, PMID 18836445
TP63 interacts with IRF6 (transcriptional regulation; IRF6 dna). chromatin immunoprecipitation assay, keratinocyte, skin, PMID 20424327